Organism: Homo sapiens

Regulation collected from pathway and interaction resources:
- ADRM1+PSMA1+PSMA2+PSMA3+PSMA4+PSMA5+PSMA6+PSMA7+PSMB1+PSMB2+PSMB3+PSMB4+PSMB5+PSMB6+PSMB7+PSMC1+PSMC2+PSMC3+PSMC4+PSMC5+PSMC6+PSMD1+PSMD11+PSMD12+PSMD13+PSMD14+PSMD2+PSMD3+PSMD4+PSMD6+PSMD7+PSMD8+SEM1 complex inhibits [this complex] [SIGNOR; PMID 15571818]

Target: Q7TFA0+UBB
Identifier: complex of P0CG47_Q7TFA0